TLNs (TLNs (Talins))
Signalling relations curated in SPIKE. Organism: Homo sapiens.
Cytoskeletal proteins that plays a significant role in the assembly of actin filaments and in spreading and migration of various cell types, including fibroblasts and osteoclasts. These proteins  are thought to associate with unique transmembrane receptors to form novel linkages between extracellular matrices and the actin cytoskeleton.

Family with members: TLN1, TLN2